trans,cis-octadec-2,9-enoyl-acp (cpd16630) in ModelSEED biochemistry

Formed in:
- cis-3-hydroxyoctadec-9-enoyl-acp <=> H2O + trans,cis-octadec-2,9-enoyl-acp (rxn12325)
Consumed in:
- NADH + trans,cis-octadec-2,9-enoyl-acp <=> NAD + cis-octadec-9-enoyl-acp (rxn12324)